Organism: Mus musculus
Source: PhosphoSitePlus regulatory sites

Modified sites with a known effect (1):
- S421 phosphorylation: EKLSPALsVILDYDT | function: intracellular localization | process: signaling pathway regulation | note: membrane localization, regulates behavioral responses to cocaine in mice. | PMID 25304015

Protein: Drd1 (dopamine receptor D1)
Protein type: GPCR, family 1; Membrane protein, integral; Membrane protein, multi-pass; Receptor, GPCR
UniProt: Q61616
